Porphyrin and Chlorophyll Metabolism in Saccharomyces cerevisiae S288C
Subsystem of OptFlux repository model iTO977, a genome-scale metabolic model of Saccharomyces cerevisiae S288C. It holds 3 reactions and 4 genes.

1. sirohydrochlorin dehydrogenase (r1170)
   dihydrosirohydrochlorin_C42H48N4O16 + NADPH_C21H30N7O17P3 => NADP(+)_C21H28N7O17P3 + sirohydrochlorin_C42H46N4O16  (cytoplasm)
   Genes: MET8 [YBR213W]

2. sirohydrochlorin ferrochetalase (r1171)
   sirohydrochlorin_C42H46N4O16 + Fe2+_Fe => Siroheme  (cytoplasm)
   Genes: MET8 [YBR213W]

3. Heme O monooxygenase, mitochondrial (r732)
   Heme O + NADH_C21H29N7O14P2 + O2_O2 => Heme A + NAD(+)_C21H27N7O14P2  (mitochondrion)
   Genes: (ARH1 [YDR376W] and COX15 [YER141W]) and YAH1 [YPL252C]

Genes: MET8, ARH1, COX15, YAH1